Bilirubin (cpd00376) in ModelSEED biochemistry

formula C33H34N4O6, charge -2, mass 582.0; SMILES C=CC1=C(C)/C(=C/c2[nH]c(Cc3[nH]c(/C=C4\NC(=O)C(C)=C4C=C)c(C)c3CCC(=O)[O-])c(CCC(=O)[O-])c2C)NC1=O; InChIKey BPYKTIZUTYGOLE-IFADSCNNSA-L

Synonyms: (Z,Z)-alpha-bilirubin; (Z,Z)-bilirubin-IX alpha; 1,10,19,22,23,24-hexahydro-2,7,13,17-tetramethyl-1,19-dioxo-3,18-divinylbiline-8,12-dipropionate; 2,7,13,17-tetramethyl-1,19-dioxo-3,18-divinyl-1,10,19,22,23,24-hexahydro-21H-biline-8,12-dipropanoate; bilirubin IXalpha; bilirubin dianion

KEGG C00486; MetaCyc BILIRUBIN; ChEBI 57977; BiGG bilirub

Formed in:
- 2 Bilirubin-glucuronoside <=> Bilirubin + Bilirubin-bisglucuronoside (rxn00045, EC 2.4.1.95)
- 2 bilirubin-glucuronoside <=> Bilirubin + bilirubin-bisglucuronoside (rxn49103)
Consumed in:
- 2 UDPglucuronate + Bilirubin <=> 2 UDP + Bilirubin-bisglucuronoside (rxn01721, EC 2.4.1.17)
- NAD + Bilirubin <=> NADH + H+ + Biliverdin (rxn01722, EC 1.3.1.24)
- NADP + Bilirubin <=> NADPH + H+ + Biliverdin (rxn01723, EC 1.3.1.24)
- O2 + 2 Bilirubin => 2 H2O + 2 Biliverdin (rxn01724, EC 1.3.3.5)
- Bilirubin + NAD-P-OR-NOP <=> H+ + Biliverdin + NADH-P-OR-NOP (rxn19234, EC 1.3.1.24)
- UDPglucuronate + Bilirubin <=> UDP + C8-beta-glucuronosyl-bilirubin-IX alpha (rxn40696, EC 2.4.1.17)
- UDPglucuronate + Bilirubin <=> UDP + Bilirubin-glucuronoside (rxn43079)
- H+ + Bilirubin + oxidized coenzyme F420-(gamma-L-Glu)(n) <=> Biliverdin + reduced coenzyme F420-(gamma-L-Glu)(n) (rxn54025)